N-acetyl-alpha-neuraminosyl-(2->8)-N-acetyl-alpha-neuraminosyl-(2->3)-beta-D-galactosyl-(1->3)-N-acetyl-beta-D-galactosaminyl-(1->4)-[N-acetyl-alpha-neuraminosyl-(2->8)-N-acetyl-alpha-neuraminosyl-(2->3)]-beta-D-galactosyl-(1->4)-beta-D-glucosyl-(1<->1')-N-(octadecanoyl)-sphing-4-enine + H2O = ganglioside GT1b (d18:1(4E)/18:0) + N-acetylneuraminate
Rhea reaction RHEA:48144

Left side:
- N-acetyl-alpha-neuraminosyl-(2->8)-N-acetyl-alpha-neuraminosyl-(2->3)-beta-D-galactosyl-(1->3)-N-acetyl-beta-D-galactosaminyl-(1->4)-[N-acetyl-alpha-neuraminosyl-(2->8)-N-acetyl-alpha-neuraminosyl-(2->3)]-beta-D-galactosyl-(1->4)-beta-D-glucosyl-(1<->1')-N-(octadecanoyl)-sphing-4-enine [α-Neu5Ac-(2→8)-α-Neu5Ac-(2→3)-β-Gal-(1→3)-β-GalNAc-(1→4)-[α-Neu5Ac-(2→8)-α-Neu5Ac-(2→3)]-β-Gal-(1→4)-β-Glc-(1↔1')-Cer(d18:1/18:0)(4−)]: CHEBI:88228; formula C106H178N6O55, charge -4; SMILES CCCCCCCCCCCCC/C=C/[C@@H](O)[C@H](CO[C@@H]1O[C@H](CO)[C@@H](O[C@@H]2O[C@H](CO)[C@H](O[C@@H]3O[C@H](CO)[C@H](O)[C@H](O[C@@H]4O[C@H](CO)[C@H](O)[C@H](O[C@]5(C(=O)[O-])C[C@H](O)[C@@H](NC(C)=O)[C@H]([C@H](O)[C@@H](CO)O[C@]6(C(=O)[O-])C[C@H](O)[C@@H](NC(C)=O)[C@H]([C@H](O)[C@H](O)CO)O6)O5)[C@H]4O)[C@H]3NC(C)=O)[C@H](O[C@]3(C(=O)[O-])C[C@H](O)[C@@H](NC(C)=O)[C@H]([C@H](O)[C@@H](CO)O[C@]4(C(=O)[O-])C[C@H](O)[C@@H](NC(C)=O)[C@H]([C@H](O)[C@H](O)CO)O4)O3)[C@H]2O)[C@H](O)[C@H]1O)NC(=O)CCCCCCCCCCCCCCCCC
- H2O [water]: CHEBI:15377; formula H2O, charge 0; SMILES O
Right side:
- ganglioside GT1b (d18:1(4E)/18:0) [α-Neu5Ac-(2→3)-β-Gal-(1→3)-β-GalNAc-(1→4)-[α-Neu5Ac-(2→8)-α-Neu5Ac-(2→3)]-β-Gal-(1→4)-β-Glc-(1↔1')-Cer(d18:1/18:0)(3−)]: CHEBI:88229; formula C95H162N5O47, charge -3; SMILES CCCCCCCCCCCCC/C=C/[C@@H](O)[C@H](CO[C@@H]1O[C@H](CO)[C@@H](O[C@@H]2O[C@H](CO)[C@H](O[C@@H]3O[C@H](CO)[C@H](O)[C@H](O[C@@H]4O[C@H](CO)[C@H](O)[C@H](O[C@]5(C(=O)[O-])C[C@H](O)[C@@H](NC(C)=O)[C@H]([C@H](O)[C@H](O)CO)O5)[C@H]4O)[C@H]3NC(C)=O)[C@H](O[C@]3(C(=O)[O-])C[C@H](O)[C@@H](NC(C)=O)[C@H]([C@H](O)[C@@H](CO)O[C@]4(C(=O)[O-])C[C@H](O)[C@@H](NC(C)=O)[C@H]([C@H](O)[C@H](O)CO)O4)O3)[C@H]2O)[C@H](O)[C@H]1O)NC(=O)CCCCCCCCCCCCCCCCC
- N-acetylneuraminate: CHEBI:35418; formula C11H18NO9, charge -1; SMILES CC(=O)N[C@H]1[C@H]([C@H](O)[C@H](O)CO)OC(O)(C(=O)[O-])C[C@@H]1O
Reaction SMILES (left to right): [H][C@@]1([C@H](O)[C@H](O)CO)O[C@@](O[C@H](CO)[C@@H](O)[C@]2([H])O[C@@](O[C@H]3[C@@H](O)[C@@H](CO)O[C@@H](O[C@H]4[C@@H](O)[C@@H](CO)O[C@@H](O[C@@H]5[C@H](O[C@]6(C(=O)[O-])C[C@H](O)[C@@H](NC(C)=O)[C@]([H])([C@H](O)[C@@H](CO)O[C@]7(C(=O)[O-])C[C@H](O)[C@@H](NC(C)=O)[C@]([H])([C@H](O)[C@H](O)CO)O7)O6)[C@@H](O)[C@H](O[C@H]6[C@H](O)[C@@H](O)[C@H](OC[C@H](NC(=O)CCCCCCCCCCCCCCCCC)[C@H](O)/C=C/CCCCCCCCCCCCC)O[C@@H]6CO)O[C@@H]5CO)[C@@H]4NC(C)=O)[C@@H]3O)(C(=O)[O-])C[C@H](O)[C@H]2NC(C)=O)(C(=O)[O-])C[C@H](O)[C@H]1NC(C)=O.[H]O[H]>>[H][C@@]1([C@H](O)[C@H](O)CO)O[C@@](O[C@H]2[C@@H](O)[C@@H](CO)O[C@@H](O[C@H]3[C@@H](O)[C@@H](CO)O[C@@H](O[C@@H]4[C@H](O[C@]5(C(=O)[O-])C[C@H](O)[C@@H](NC(C)=O)[C@]([H])([C@H](O)[C@@H](CO)O[C@]6(C(=O)[O-])C[C@H](O)[C@@H](NC(C)=O)[C@]([H])([C@H](O)[C@H](O)CO)O6)O5)[C@@H](O)[C@H](O[C@H]5[C@H](O)[C@@H](O)[C@H](OC[C@H](NC(=O)CCCCCCCCCCCCCCCCC)[C@H](O)/C=C/CCCCCCCCCCCCC)O[C@@H]5CO)O[C@@H]4CO)[C@@H]3NC(C)=O)[C@@H]2O)(C(=O)[O-])C[C@H](O)[C@H]1NC(C)=O.[H][C@@]1([C@H](O)[C@H](O)CO)OC(O)(C(=O)[O-])C[C@H](O)[C@H]1NC(C)=O
Status: approved, chemically balanced.
Specific form of: a ganglioside GQ1b (d18:1(4E)) + H2O = a ganglioside GT1b (d18:1(4E)) + N-acetylneuraminate (RHEA:48156)

Literature: PMID:12530538
